Complex: TRPC1-TRPC3-TRPC7 complex
Species: Homo sapiens
Database: CORUM
Description: The results indicate that endogenous TRPC1, TRPC3, and TRPC7 participate in forming heteromeric store-operated channels, whereas TRPC3 and TRPC7 can also participate in forming heteromeric receptor-operated channels.
Functions: plasma membrane; monoatomic cation transport; monoatomic cation transmembrane transporter activity; channel activity; inorganic ion homeostasis
Purification: coimmunoprecipitation
Reference: PMID 15972814

Subunits (3):
- TRPC7 (transient receptor potential cation channel subfamily C member 7): Short transient receptor potential channel 7
- TRPC3 (transient receptor potential cation channel subfamily C member 3): Short transient receptor potential channel 3
- TRPC1 (transient receptor potential cation channel subfamily C member 1): Short transient receptor potential channel 1
